Transport (pathway) (part 4 of 10)

ModelSEED model template for mycobacteria. Each reaction is followed by the functional roles that bring it into a model.

H2O [inside] + ATP [inside] + 1,2-(9Z,12Z,15Z-octadecatrienoyl)-sn-glycero-3-phosphoethanolamine [inside] => ADP [inside] + Phosphate [inside] + H+ [inside] + 1,2-(9Z,12Z,15Z-octadecatrienoyl)-sn-glycero-3-phosphoethanolamine [outside] (rxn18256; gapfilling)
H2O [inside] + ATP [inside] + 1-Hexadecanoyl-2-(9Z-octadecenoyl)-sn-glycero-3-phospho-1'-myo- inositol [inside] => ADP [inside] + Phosphate [inside] + H+ [inside] + 1-Hexadecanoyl-2-(9Z-octadecenoyl)-sn-glycero-3-phospho-1'-myo- inositol [outside] (rxn18257; gapfilling)
H2O [inside] + ATP [inside] + 1-16:0-2-18:2-phosphatidylinositol [inside] => ADP [inside] + Phosphate [inside] + H+ [inside] + 1-16:0-2-18:2-phosphatidylinositol [outside] (rxn18258; gapfilling)
H2O [inside] + ATP [inside] + 1-16:0-2-18:3-phosphatidylinositol [inside] => ADP [inside] + Phosphate [inside] + H+ [inside] + 1-16:0-2-18:3-phosphatidylinositol [outside] (rxn18259; gapfilling)
H2O [inside] + ATP [inside] + 1-(9Z-hexadecenoyl)-2-(9Z,12Z,15Z-octadecatrienoyl)-sn-glycero-3-phospho-(1'-myo-inositol) [inside] => ADP [inside] + Phosphate [inside] + H+ [inside] + 1-(9Z-hexadecenoyl)-2-(9Z,12Z,15Z-octadecatrienoyl)-sn-glycero-3-phospho-(1'-myo-inositol) [outside] (rxn18260; gapfilling)
H2O [inside] + ATP [inside] + 1-18:0-2-18:1-phosphatidylinositol [inside] => ADP [inside] + Phosphate [inside] + H+ [inside] + 1-18:0-2-18:1-phosphatidylinositol [outside] (rxn18261; gapfilling)
H2O [inside] + ATP [inside] + 1-18:0-2-18:2-phosphatidylinositol [inside] => ADP [inside] + Phosphate [inside] + H+ [inside] + 1-18:0-2-18:2-phosphatidylinositol [outside] (rxn18262; gapfilling)
H2O [inside] + ATP [inside] + 1-18:0-2-18:3-phosphatidylinositol [inside] => ADP [inside] + Phosphate [inside] + H+ [inside] + 1-18:0-2-18:3-phosphatidylinositol [outside] (rxn18263; gapfilling)
H2O [inside] + ATP [inside] + 1-(9Z-octadecenoyl)-2-(9Z,12Z-octadecadienoyl)-sn-glycero-3-phospho-(1'-myo-inositol) [inside] => ADP [inside] + Phosphate [inside] + H+ [inside] + 1-(9Z-octadecenoyl)-2-(9Z,12Z-octadecadienoyl)-sn-glycero-3-phospho-(1'-myo-inositol) [outside] (rxn18264; gapfilling)
H2O [inside] + ATP [inside] + 1,2-(9Z,12Z-octadecadienoyl)-sn-glycero-3-phospho-(1'-myo-inositol) [inside] => ADP [inside] + Phosphate [inside] + H+ [inside] + 1,2-(9Z,12Z-octadecadienoyl)-sn-glycero-3-phospho-(1'-myo-inositol) [outside] (rxn18265; gapfilling)
H2O [inside] + ATP [inside] + 1-(9Z-octadecenoyl)-2-(9Z,12Z,15Z-octadecatrienoyl)-sn-glycero-3-phospho-(1'-myo-inositol) [inside] => ADP [inside] + Phosphate [inside] + H+ [inside] + 1-(9Z-octadecenoyl)-2-(9Z,12Z,15Z-octadecatrienoyl)-sn-glycero-3-phospho-(1'-myo-inositol) [outside] (rxn18266; gapfilling)
H2O [inside] + ATP [inside] + 1-(9Z,12Z-octadecadienoyl)-2-(9Z,12Z,15Z-octadecatrienoyl)-sn-glycero-3-phospho-(1'-myo-inositol) [inside] => ADP [inside] + Phosphate [inside] + H+ [inside] + 1-(9Z,12Z-octadecadienoyl)-2-(9Z,12Z,15Z-octadecatrienoyl)-sn-glycero-3-phospho-(1'-myo-inositol) [outside] (rxn18267; gapfilling)
H2O [inside] + ATP [inside] + 1,2-(9Z,12Z,15Z-octadecatrienoyl)-sn-glycero-3-phospho-(1'-myo-inositol) [inside] => ADP [inside] + Phosphate [inside] + H+ [inside] + 1,2-(9Z,12Z,15Z-octadecatrienoyl)-sn-glycero-3-phospho-(1'-myo-inositol) [outside] (rxn18268; gapfilling)
H2O [inside] + ATP [inside] + 1-Hexadecanoyl-2-(9Z-octadecenoyl)-sn-glycero-3-phosphoserine [inside] => ADP [inside] + Phosphate [inside] + H+ [inside] + 1-Hexadecanoyl-2-(9Z-octadecenoyl)-sn-glycero-3-phosphoserine [outside] (rxn18269; gapfilling)
H2O [inside] + ATP [inside] + 1-16:0-2-18:2-phosphatidylserine [inside] => ADP [inside] + Phosphate [inside] + H+ [inside] + 1-16:0-2-18:2-phosphatidylserine [outside] (rxn18270; gapfilling)
H2O [inside] + ATP [inside] + 1-16:0-2-18:3-phosphatidylserine [inside] => ADP [inside] + Phosphate [inside] + H+ [inside] + 1-16:0-2-18:3-phosphatidylserine [outside] (rxn18271; gapfilling)
H2O [inside] + ATP [inside] + 1-(9Z-hexadecenoyl)-2-(9Z,12Z,15Z-octadecatrienoyl)-sn-glycero-3-phosphoserine [inside] => ADP [inside] + Phosphate [inside] + H+ [inside] + 1-(9Z-hexadecenoyl)-2-(9Z,12Z,15Z-octadecatrienoyl)-sn-glycero-3-phosphoserine [outside] (rxn18272; gapfilling)
H2O [inside] + ATP [inside] + 1-18:0-2-18:1-phosphatidylserine [inside] => ADP [inside] + Phosphate [inside] + H+ [inside] + 1-18:0-2-18:1-phosphatidylserine [outside] (rxn18273; gapfilling)
H2O [inside] + ATP [inside] + 1-18:0-2-18:2-phosphatidylserine [inside] => ADP [inside] + Phosphate [inside] + H+ [inside] + 1-18:0-2-18:2-phosphatidylserine [outside] (rxn18274; gapfilling)
H2O [inside] + ATP [inside] + 1-(9Z-octadecenoyl)-2-(9Z,12Z-octadecadienoyl)-sn-glycero-3-phosphoserine [inside] => ADP [inside] + Phosphate [inside] + H+ [inside] + 1-(9Z-octadecenoyl)-2-(9Z,12Z-octadecadienoyl)-sn-glycero-3-phosphoserine [outside] (rxn18275; gapfilling)
H2O [inside] + ATP [inside] + 1-18:0-2-18:3-phosphatidylserine [inside] => ADP [inside] + Phosphate [inside] + H+ [inside] + 1-18:0-2-18:3-phosphatidylserine [outside] (rxn18276; gapfilling)
H2O [inside] + ATP [inside] + 1,2-(9Z,12Z-octadecadienoyl)-sn-glycero-3-phosphoserine [inside] => ADP [inside] + Phosphate [inside] + H+ [inside] + 1,2-(9Z,12Z-octadecadienoyl)-sn-glycero-3-phosphoserine [outside] (rxn18277; gapfilling)
H2O [inside] + ATP [inside] + 1-(9Z,12Z-octadecadienoyl)-2-(9Z,12Z,15Z-octadecatrienoyl)-sn-glycero-3-phosphoserine [inside] => ADP [inside] + Phosphate [inside] + H+ [inside] + 1-(9Z,12Z-octadecadienoyl)-2-(9Z,12Z,15Z-octadecatrienoyl)-sn-glycero-3-phosphoserine [outside] (rxn18278; gapfilling)
H2O [inside] + ATP [inside] + 1,2-(9Z,12Z,15Z-octadecatrienoyl)-sn-glycero-3-phosphoserine [inside] => ADP [inside] + Phosphate [inside] + H+ [inside] + 1,2-(9Z,12Z,15Z-octadecatrienoyl)-sn-glycero-3-phosphoserine [outside] (rxn18279; gapfilling)
H2O [inside] + ATP [inside] + 1-Palmitoylglycerophosphocholine [inside] => ADP [inside] + Phosphate [inside] + H+ [inside] + 1-Palmitoylglycerophosphocholine [outside] (rxn18280; gapfilling)
H2O [inside] + ATP [inside] + 1-(9Z-hexadecenoyl)-sn-glycero-3-phosphocholine [inside] => ADP [inside] + Phosphate [inside] + H+ [inside] + 1-(9Z-hexadecenoyl)-sn-glycero-3-phosphocholine [outside] (rxn18281; gapfilling)
H2O [inside] + ATP [inside] + 1-18:0-lysoPC [inside] => ADP [inside] + Phosphate [inside] + H+ [inside] + 1-18:0-lysoPC [outside] (rxn18282; gapfilling)
H2O [inside] + ATP [inside] + 1-Oleoylglycerophosphocholine [inside] => ADP [inside] + Phosphate [inside] + H+ [inside] + 1-Oleoylglycerophosphocholine [outside] (rxn18283; gapfilling)
H2O [inside] + ATP [inside] + 1-Linoleoylglycerophosphocholine [inside] => ADP [inside] + Phosphate [inside] + H+ [inside] + 1-Linoleoylglycerophosphocholine [outside] (rxn18284; gapfilling)
H2O [inside] + ATP [inside] + 1-(9Z,12Z,15Z-octadecatrienoyl)-sn-glycero-3-phosphocholine [inside] => ADP [inside] + Phosphate [inside] + H+ [inside] + 1-(9Z,12Z,15Z-octadecatrienoyl)-sn-glycero-3-phosphocholine [outside] (rxn18285; gapfilling)
H2O [inside] + ATP [inside] + 1-16:0-lysoPE [inside] => ADP [inside] + Phosphate [inside] + H+ [inside] + 1-16:0-lysoPE [outside] (rxn18286; gapfilling)
H2O [inside] + ATP [inside] + 1-(9Z-hexadecenoyl)-sn-glycero-3-phosphoethanolamine [inside] => ADP [inside] + Phosphate [inside] + H+ [inside] + 1-(9Z-hexadecenoyl)-sn-glycero-3-phosphoethanolamine [outside] (rxn18287; gapfilling)
H2O [inside] + ATP [inside] + 1-(9Z-octadecenoyl)-sn-glycero-3-phosphoethanolamine [inside] => ADP [inside] + Phosphate [inside] + H+ [inside] + 1-(9Z-octadecenoyl)-sn-glycero-3-phosphoethanolamine [outside] (rxn18288; gapfilling)
H2O [inside] + ATP [inside] + 1-(9Z,12Z-octadecadienoyl)-sn-glycero-3-phosphoethanolamine [inside] => ADP [inside] + Phosphate [inside] + H+ [inside] + 1-(9Z,12Z-octadecadienoyl)-sn-glycero-3-phosphoethanolamine [outside] (rxn18289; gapfilling)
H2O [inside] + ATP [inside] + 1-(9Z,12Z,15Z-octadecatrienoyl)-sn-glycero-3-phosphoethanolamine [inside] => ADP [inside] + Phosphate [inside] + H+ [inside] + 1-(9Z,12Z,15Z-octadecatrienoyl)-sn-glycero-3-phosphoethanolamine [outside] (rxn18290; gapfilling)
H2O [inside] + ATP [inside] + 2-16:0-lysoPG [inside] => ADP [inside] + Phosphate [inside] + H+ [inside] + 2-16:0-lysoPG [outside] (rxn18291; gapfilling)
H2O [inside] + ATP [inside] + 2-(3E-hexadecenoyl)-sn-glycero-3-phospho-(1'-sn-glycerol) [inside] => ADP [inside] + Phosphate [inside] + H+ [inside] + 2-(3E-hexadecenoyl)-sn-glycero-3-phospho-(1'-sn-glycerol) [outside] (rxn18292; gapfilling)
H2O [inside] + ATP [inside] + 1-(9Z-octadecenoyl)-sn-glycero-3-phospho-(1'-sn-glycerol) [inside] => ADP [inside] + Phosphate [inside] + H+ [inside] + 1-(9Z-octadecenoyl)-sn-glycero-3-phospho-(1'-sn-glycerol) [outside] (rxn18293; gapfilling)
H2O [inside] + ATP [inside] + 1-(9Z,12Z-octadecadienoyl)-sn-glycero-3-phospho-(1'-sn-glycerol) [inside] => ADP [inside] + Phosphate [inside] + H+ [inside] + 1-(9Z,12Z-octadecadienoyl)-sn-glycero-3-phospho-(1'-sn-glycerol) [outside] (rxn18294; gapfilling)
H2O [inside] + ATP [inside] + 1-(9Z,12Z,15Z-octadecatrienoyl)-sn-glycero-3-phospho-(1'-sn-glycerol) [inside] => ADP [inside] + Phosphate [inside] + H+ [inside] + 1-(9Z,12Z,15Z-octadecatrienoyl)-sn-glycero-3-phospho-(1'-sn-glycerol) [outside] (rxn18295; gapfilling)
H2O [inside] + ATP [inside] + 1-(9Z,12Z,15Z-octadecatrienoyl)-2-hexadecanoyl-sn-glycero-3-phosphate [inside] => ADP [inside] + Phosphate [inside] + H+ [inside] + 1-(9Z,12Z,15Z-octadecatrienoyl)-2-hexadecanoyl-sn-glycero-3-phosphate [outside] (rxn18296; gapfilling)
H2O [inside] + ATP [inside] + 1-(9Z,12Z-octadecadienoyl)-2-(7Z-hexadecenoyl)-sn-glycero-3-phosphate [inside] => ADP [inside] + Phosphate [inside] + H+ [inside] + 1-(9Z,12Z-octadecadienoyl)-2-(7Z-hexadecenoyl)-sn-glycero-3-phosphate [outside] (rxn18297; gapfilling)
H2O [inside] + ATP [inside] + 1-(9Z,12Z,15Z-octadecatrienoyl)-2-(7Z-hexadecenoyl)-sn-glycero-3-phosphate [inside] => ADP [inside] + Phosphate [inside] + H+ [inside] + 1-(9Z,12Z,15Z-octadecatrienoyl)-2-(7Z-hexadecenoyl)-sn-glycero-3-phosphate [outside] (rxn18298; gapfilling)
H2O [inside] + ATP [inside] + 1-20:0-2-18:2-phosphatidylcholine [inside] => ADP [inside] + Phosphate [inside] + H+ [inside] + 1-20:0-2-18:2-phosphatidylcholine [outside] (rxn18299; gapfilling)
H2O [inside] + ATP [inside] + 1-(11Z-eicosenoyl)-2-(9Z,12Z-octadecadienoyl)-sn-glycero-3-phosphocholine [inside] => ADP [inside] + Phosphate [inside] + H+ [inside] + 1-(11Z-eicosenoyl)-2-(9Z,12Z-octadecadienoyl)-sn-glycero-3-phosphocholine [outside] (rxn18300; gapfilling)
H2O [inside] + ATP [inside] + 1-20:0-2-18:3-phosphatidylcholine [inside] => ADP [inside] + Phosphate [inside] + H+ [inside] + 1-20:0-2-18:3-phosphatidylcholine [outside] (rxn18301; gapfilling)
H2O [inside] + ATP [inside] + 1-(11Z-eicosenoyl)-2-(9Z,12Z,15Z-octadecatrienoyl)-sn-glycero-3-phosphocholine [inside] => ADP [inside] + Phosphate [inside] + H+ [inside] + 1-(11Z-eicosenoyl)-2-(9Z,12Z,15Z-octadecatrienoyl)-sn-glycero-3-phosphocholine [outside] (rxn18302; gapfilling)
H2O [inside] + ATP [inside] + 1-(11Z,14Z-eicosadienoyl)-2-(9Z,12Z-octadecadienoyl)-sn-glycero-3-phosphocholine [inside] => ADP [inside] + Phosphate [inside] + H+ [inside] + 1-(11Z,14Z-eicosadienoyl)-2-(9Z,12Z-octadecadienoyl)-sn-glycero-3-phosphocholine [outside] (rxn18303; gapfilling)
H2O [inside] + ATP [inside] + 1-(11Z,14Z-eicosadienoyl)-2-(9Z,12Z,15Z-octadecatrienoyl)-sn-glycero-3-phosphocholine [inside] => ADP [inside] + Phosphate [inside] + H+ [inside] + 1-(11Z,14Z-eicosadienoyl)-2-(9Z,12Z,15Z-octadecatrienoyl)-sn-glycero-3-phosphocholine [outside] (rxn18304; gapfilling)
H2O [inside] + ATP [inside] + 1-(11Z,14Z,17Z-eicosatrienoyl)-2-(9Z,12Z,15Z-octadecatrienoyl)-sn-glycero-3-phosphocholine [inside] => ADP [inside] + Phosphate [inside] + H+ [inside] + 1-(11Z,14Z,17Z-eicosatrienoyl)-2-(9Z,12Z,15Z-octadecatrienoyl)-sn-glycero-3-phosphocholine [outside] (rxn18305; gapfilling)
H2O [inside] + ATP [inside] + 1-(13Z-docosenoyl)-2-(9Z-octadecenoyl)-sn-glycero-3-phosphocholine [inside] => ADP [inside] + Phosphate [inside] + H+ [inside] + 1-(13Z-docosenoyl)-2-(9Z-octadecenoyl)-sn-glycero-3-phosphocholine [outside] (rxn18306; gapfilling)
H2O [inside] + ATP [inside] + 1-22:0-2-18:2-phosphatidylcholine [inside] => ADP [inside] + Phosphate [inside] + H+ [inside] + 1-22:0-2-18:2-phosphatidylcholine [outside] (rxn18307; gapfilling)
H2O [inside] + ATP [inside] + 1-22:0-2-18:3-phosphatidylcholine [inside] => ADP [inside] + Phosphate [inside] + H+ [inside] + 1-22:0-2-18:3-phosphatidylcholine [outside] (rxn18308; gapfilling)
H2O [inside] + ATP [inside] + 1-(13Z-docosenoyl)-2-(9Z,12Z,15Z-octadecatrienoyl)-sn-glycero-3-phosphocholine [inside] => ADP [inside] + Phosphate [inside] + H+ [inside] + 1-(13Z-docosenoyl)-2-(9Z,12Z,15Z-octadecatrienoyl)-sn-glycero-3-phosphocholine [outside] (rxn18309; gapfilling)
H2O [inside] + ATP [inside] + 1-(13Z,16Z-docosadienoyl)-2-(9Z,12Z,15Z-octadecatrienoyl)-sn-glycero-3-phosphocholine [inside] => ADP [inside] + Phosphate [inside] + H+ [inside] + 1-(13Z,16Z-docosadienoyl)-2-(9Z,12Z,15Z-octadecatrienoyl)-sn-glycero-3-phosphocholine [outside] (rxn18310; gapfilling)
H2O [inside] + ATP [inside] + 1-20:0-2-18:2-phosphatidylethanolamine [inside] => ADP [inside] + Phosphate [inside] + H+ [inside] + 1-20:0-2-18:2-phosphatidylethanolamine [outside] (rxn18311; gapfilling)
H2O [inside] + ATP [inside] + 1-(11Z-eicosenoyl)-2-(9Z,12Z-octadecadienoyl)-sn-glycero-3-phosphoethanolamine [inside] => ADP [inside] + Phosphate [inside] + H+ [inside] + 1-(11Z-eicosenoyl)-2-(9Z,12Z-octadecadienoyl)-sn-glycero-3-phosphoethanolamine [outside] (rxn18312; gapfilling)
H2O [inside] + ATP [inside] + 1-20:0-2-18:3-phosphatidylethanolamine [inside] => ADP [inside] + Phosphate [inside] + H+ [inside] + 1-20:0-2-18:3-phosphatidylethanolamine [outside] (rxn18313; gapfilling)
H2O [inside] + ATP [inside] + 1-(11Z-eicosenoyl)-2-(9Z,12Z,15Z-octadecatrienoyl)-sn-glycero-3-phosphoethanolamine [inside] => ADP [inside] + Phosphate [inside] + H+ [inside] + 1-(11Z-eicosenoyl)-2-(9Z,12Z,15Z-octadecatrienoyl)-sn-glycero-3-phosphoethanolamine [outside] (rxn18314; gapfilling)
H2O [inside] + ATP [inside] + 1-(11Z,14Z-eicosadienoyl)-2-(9Z,12Z-octadecadienoyl)-sn-glycero-3-phosphoethanolamine [inside] => ADP [inside] + Phosphate [inside] + H+ [inside] + 1-(11Z,14Z-eicosadienoyl)-2-(9Z,12Z-octadecadienoyl)-sn-glycero-3-phosphoethanolamine [outside] (rxn18315; gapfilling)
H2O [inside] + ATP [inside] + 1-(11Z,14Z-eicosadienoyl)-2-(9Z,12Z,15Z-octadecatrienoyl)-sn-glycero-3-phosphoethanolamine [inside] => ADP [inside] + Phosphate [inside] + H+ [inside] + 1-(11Z,14Z-eicosadienoyl)-2-(9Z,12Z,15Z-octadecatrienoyl)-sn-glycero-3-phosphoethanolamine [outside] (rxn18316; gapfilling)
H2O [inside] + ATP [inside] + 1-(11Z,14Z,17Z-eicosatrienoyl)-2-(9Z,12Z,15Z-octadecatrienoyl)-sn-glycero-3-phosphoethanolamine [inside] => ADP [inside] + Phosphate [inside] + H+ [inside] + 1-(11Z,14Z,17Z-eicosatrienoyl)-2-(9Z,12Z,15Z-octadecatrienoyl)-sn-glycero-3-phosphoethanolamine [outside] (rxn18317; gapfilling)
H2O [inside] + ATP [inside] + 1-22:0-2-18:2-phosphatidylethanolamine [inside] => ADP [inside] + Phosphate [inside] + H+ [inside] + 1-22:0-2-18:2-phosphatidylethanolamine [outside] (rxn18318; gapfilling)
H2O [inside] + ATP [inside] + 1-22:0-2-18:3-phosphatidylethanolamine [inside] => ADP [inside] + Phosphate [inside] + H+ [inside] + 1-22:0-2-18:3-phosphatidylethanolamine [outside] (rxn18319; gapfilling)
H2O [inside] + ATP [inside] + 1-24:0-2-18:2-phosphatidylethanolamine [inside] => ADP [inside] + Phosphate [inside] + H+ [inside] + 1-24:0-2-18:2-phosphatidylethanolamine [outside] (rxn18320; gapfilling)
H2O [inside] + ATP [inside] + 1-24:0-2-18:3-phosphatidylethanolamine [inside] => ADP [inside] + Phosphate [inside] + H+ [inside] + 1-24:0-2-18:3-phosphatidylethanolamine [outside] (rxn18321; gapfilling)
H2O [inside] + ATP [inside] + 1-(15Z-tetracosenoyl)-2-(9Z,12Z-octadecadienoyl)-sn-glycero-3-phosphoethanolamine [inside] => ADP [inside] + Phosphate [inside] + H+ [inside] + 1-(15Z-tetracosenoyl)-2-(9Z,12Z-octadecadienoyl)-sn-glycero-3-phosphoethanolamine [outside] (rxn18322; gapfilling)
H2O [inside] + ATP [inside] + 1-(15Z-tetracosenoyl)-2-(9Z,12Z,15Z-octadecatrienoyl)-sn-glycero-3-phosphoethanolamine [inside] => ADP [inside] + Phosphate [inside] + H+ [inside] + 1-(15Z-tetracosenoyl)-2-(9Z,12Z,15Z-octadecatrienoyl)-sn-glycero-3-phosphoethanolamine [outside] (rxn18323; gapfilling)
H2O [inside] + ATP [inside] + 1-20:0-2-18:1-phosphatidylserine [inside] => ADP [inside] + Phosphate [inside] + H+ [inside] + 1-20:0-2-18:1-phosphatidylserine [outside] (rxn18324; gapfilling)
H2O [inside] + ATP [inside] + 1-20:0-2-18:2-phosphatidylserine [inside] => ADP [inside] + Phosphate [inside] + H+ [inside] + 1-20:0-2-18:2-phosphatidylserine [outside] (rxn18325; gapfilling)
H2O [inside] + ATP [inside] + 1-20:0-2-18:3-phosphatidylserine [inside] => ADP [inside] + Phosphate [inside] + H+ [inside] + 1-20:0-2-18:3-phosphatidylserine [outside] (rxn18326; gapfilling)
H2O [inside] + ATP [inside] + 1-(11Z-eicosenoyl)-2-(9Z,12Z-octadecadienoyl)-sn-glycero-3-phosphoserine [inside] => ADP [inside] + Phosphate [inside] + H+ [inside] + 1-(11Z-eicosenoyl)-2-(9Z,12Z-octadecadienoyl)-sn-glycero-3-phosphoserine [outside] (rxn18327; gapfilling)
H2O [inside] + ATP [inside] + 1-(11Z-eicosenoyl)-2-(9Z,12Z,15Z-octadecadienoyl)-sn-glycero-3-phosphoserine [inside] => ADP [inside] + Phosphate [inside] + H+ [inside] + 1-(11Z-eicosenoyl)-2-(9Z,12Z,15Z-octadecadienoyl)-sn-glycero-3-phosphoserine [outside] (rxn18328; gapfilling)
H2O [inside] + ATP [inside] + 1-(11Z,14Z-eicosadienoyl)-2-(9Z,12Z-octadecatrienoyl)-sn-glycero-3-phosphoserine [inside] => ADP [inside] + Phosphate [inside] + H+ [inside] + 1-(11Z,14Z-eicosadienoyl)-2-(9Z,12Z-octadecatrienoyl)-sn-glycero-3-phosphoserine [outside] (rxn18329; gapfilling)
H2O [inside] + ATP [inside] + 1-(11Z,14Z-eicosadienoyl)-2-(9Z,12Z,15Z-octadecadienoyl)-sn-glycero-3-phosphoserine [inside] => ADP [inside] + Phosphate [inside] + H+ [inside] + 1-(11Z,14Z-eicosadienoyl)-2-(9Z,12Z,15Z-octadecadienoyl)-sn-glycero-3-phosphoserine [outside] (rxn18330; gapfilling)
H2O [inside] + ATP [inside] + 1-(11Z,14Z,17Z-eicosatrienoyl)-2-(9Z,12Z,15Z-octadecadienoyl)-sn-glycero-3-phosphoserine [inside] => ADP [inside] + Phosphate [inside] + H+ [inside] + 1-(11Z,14Z,17Z-eicosatrienoyl)-2-(9Z,12Z,15Z-octadecadienoyl)-sn-glycero-3-phosphoserine [outside] (rxn18331; gapfilling)
H2O [inside] + ATP [inside] + 1-22:0-2-18:1-phosphatidylserine [inside] => ADP [inside] + Phosphate [inside] + H+ [inside] + 1-22:0-2-18:1-phosphatidylserine [outside] (rxn18332; gapfilling)
H2O [inside] + ATP [inside] + 1-22:0-2-18:2-phosphatidylserine [inside] => ADP [inside] + Phosphate [inside] + H+ [inside] + 1-22:0-2-18:2-phosphatidylserine [outside] (rxn18333; gapfilling)
H2O [inside] + ATP [inside] + 1-22:0-2-18:3-phosphatidylserine [inside] => ADP [inside] + Phosphate [inside] + H+ [inside] + 1-22:0-2-18:3-phosphatidylserine [outside] (rxn18334; gapfilling)
H2O [inside] + ATP [inside] + 1-(13Z-docosenoyl)-2-(9Z,12Z,15Z-octadecadienoyl)-sn-glycero-3-phosphoserine [inside] => ADP [inside] + Phosphate [inside] + H+ [inside] + 1-(13Z-docosenoyl)-2-(9Z,12Z,15Z-octadecadienoyl)-sn-glycero-3-phosphoserine [outside] (rxn18335; gapfilling)
H2O [inside] + ATP [inside] + 1-24:0-2-18:1-phosphatidylserine [inside] => ADP [inside] + Phosphate [inside] + H+ [inside] + 1-24:0-2-18:1-phosphatidylserine [outside] (rxn18336; gapfilling)
H2O [inside] + ATP [inside] + 1-24:0-2-18:2-phosphatidylserine [inside] => ADP [inside] + Phosphate [inside] + H+ [inside] + 1-24:0-2-18:2-phosphatidylserine [outside] (rxn18337; gapfilling)
H2O [inside] + ATP [inside] + 1-24:0-2-18:3-phosphatidylserine [inside] => ADP [inside] + Phosphate [inside] + H+ [inside] + 1-24:0-2-18:3-phosphatidylserine [outside] (rxn18338; gapfilling)
H2O [inside] + ATP [inside] + 1-(15Z-tetracosenoyl)-2-(9Z,12Z-octadecadienoyl)-sn-glycero-3-phosphoserine [inside] => ADP [inside] + Phosphate [inside] + H+ [inside] + 1-(15Z-tetracosenoyl)-2-(9Z,12Z-octadecadienoyl)-sn-glycero-3-phosphoserine [outside] (rxn18339; gapfilling)
H2O [inside] + ATP [inside] + 1-26:0-2-18:2-phosphatidylserine [inside] => ADP [inside] + Phosphate [inside] + H+ [inside] + 1-26:0-2-18:2-phosphatidylserine [outside] (rxn18340; gapfilling)
H2O [inside] + ATP [inside] + 1-26:0-2-18:3-phosphatidylserine [inside] => ADP [inside] + Phosphate [inside] + H+ [inside] + 1-26:0-2-18:3-phosphatidylserine [outside] (rxn18341; gapfilling)
H2O [inside] + ATP [inside] + 1-(15Z-tetracosenoyl)-2-(9Z,12Z,15Z-octadecadienoyl)-sn-glycero-3-phosphoserine [inside] => ADP [inside] + Phosphate [inside] + H+ [inside] + 1-(15Z-tetracosenoyl)-2-(9Z,12Z,15Z-octadecadienoyl)-sn-glycero-3-phosphoserine [outside] (rxn18342; gapfilling)
H2O [inside] + ATP [inside] + dipalmitoyl phosphatidate [inside] => ADP [inside] + Phosphate [inside] + H+ [inside] + dipalmitoyl phosphatidate [outside] (rxn18343; gapfilling)
H2O [inside] + ATP [inside] + distearoyl phosphatidate [inside] => ADP [inside] + Phosphate [inside] + H+ [inside] + distearoyl phosphatidate [outside] (rxn18344; gapfilling)
H2O [inside] + ATP [inside] + 1-octadecanoyl-sn-glycerol 3-phosphate [inside] => ADP [inside] + Phosphate [inside] + H+ [inside] + 1-octadecanoyl-sn-glycerol 3-phosphate [outside] (rxn18345; gapfilling)
H2O [inside] + ATP [inside] + 2-14:0-lysoPG [inside] => ADP [inside] + Phosphate [inside] + H+ [inside] + 2-14:0-lysoPG [outside] (rxn18346; gapfilling)
H2O [inside] + ATP [inside] + 2-12:0-lysoPG [inside] => ADP [inside] + Phosphate [inside] + H+ [inside] + 2-12:0-lysoPG [outside] (rxn18347; gapfilling)
H2O [inside] + ATP [inside] + Phosphatidylglycerophosphate (dihexadec-9-enoyl, n-C16:1) [inside] => ADP [inside] + Phosphate [inside] + H+ [inside] + Phosphatidylglycerophosphate (dihexadec-9-enoyl, n-C16:1) [outside] (rxn18348; gapfilling)
H2O [inside] + ATP [inside] + phosphatidylglycerol (dihexadec-9-enoyl, n-C16:1) [inside] => ADP [inside] + Phosphate [inside] + H+ [inside] + phosphatidylglycerol (dihexadec-9-enoyl, n-C16:1) [outside] (rxn18349; gapfilling)
H2O [inside] + ATP [inside] + dipalmitoyl-L-1-phosphatidyl-inositol [inside] => ADP [inside] + Phosphate [inside] + H+ [inside] + dipalmitoyl-L-1-phosphatidyl-inositol [outside] (rxn18350; gapfilling)
H2O [inside] + ATP [inside] + dipalmitoyl-1-phosphatidyl-1D-myo-inositol 4-phosphate [inside] => ADP [inside] + Phosphate [inside] + H+ [inside] + dipalmitoyl-1-phosphatidyl-1D-myo-inositol 4-phosphate [outside] (rxn18351; gapfilling)
H2O [inside] + ATP [inside] + phosphatidylglycerophosphate (1-18:1(9Z), 2-16:1) [inside] => ADP [inside] + Phosphate [inside] + H+ [inside] + phosphatidylglycerophosphate (1-18:1(9Z), 2-16:1) [outside] (rxn18352; gapfilling)
H2O [inside] + ATP [inside] + (2-{[2,3-bis(octadecanoyloxy)propyl phosphonato]oxy}ethyl)trimethylazanium [inside] => ADP [inside] + Phosphate [inside] + H+ [inside] + (2-{[2,3-bis(octadecanoyloxy)propyl phosphonato]oxy}ethyl)trimethylazanium [outside] (rxn18353; gapfilling)
H2O [inside] + ATP [inside] + 1-Acyl-sn-glycerol 3-phosphate [inside] => ADP [inside] + Phosphate [inside] + H+ [inside] + 1-Acyl-sn-glycerol 3-phosphate [outside] (rxn18354; gapfilling)
H2O [inside] + ATP [inside] + Cl- [outside] => ADP [inside] + Phosphate [inside] + H+ [inside] + Cl- [inside] (rxn18355; gapfilling)
H2O [inside] + ATP [inside] + Arsenite [inside] => ADP [inside] + Phosphate [inside] + H+ [inside] + Arsenite [outside] (rxn18356; gapfilling)
H2O [inside] + ATP [inside] + Monosaccharides [outside] <=> ADP [inside] + Phosphate [inside] + H+ [inside] + Monosaccharides [inside] (rxn18357; gapfilling)
H2O [inside] + ATP [inside] + Deoxynojirimycin [outside] => ADP [inside] + Phosphate [inside] + H+ [inside] + Deoxynojirimycin [inside] (rxn18358; gapfilling)
H2O [inside] + ATP [inside] + 1-deoxyxylonojirimycin [outside] => ADP [inside] + Phosphate [inside] + H+ [inside] + 1-deoxyxylonojirimycin [inside] (rxn18359; gapfilling)
H2O [inside] + ATP [inside] + alpha-D-Galactose [outside] => ADP [inside] + Phosphate [inside] + H+ [inside] + alpha-D-Galactose [inside] (rxn18360; gapfilling)
H2O [inside] + ATP [inside] + alpha-D-Glucose [outside] => ADP [inside] + Phosphate [inside] + H+ [inside] + alpha-D-Glucose [inside] (rxn18361; gapfilling)
H2O [inside] + ATP [inside] + D-Altrose [outside] => ADP [inside] + Phosphate [inside] + H+ [inside] + D-Altrose [inside] (rxn18362; gapfilling)
H2O [inside] + ATP [inside] + alpha-L-arabinopyranose [outside] => ADP [inside] + Phosphate [inside] + H+ [inside] + alpha-L-arabinopyranose [inside] (rxn18363; gapfilling)
H2O [inside] + ATP [inside] + beta-D-Fructose [outside] => ADP [inside] + Phosphate [inside] + H+ [inside] + beta-D-Fructose [inside] (rxn18364; gapfilling)
H2O [inside] + ATP [inside] + beta-D-Xylose [outside] => ADP [inside] + Phosphate [inside] + H+ [inside] + beta-D-Xylose [inside] (rxn18365; gapfilling)
H2O [inside] + ATP [inside] + beta-L-arabinopyranose [outside] => ADP [inside] + Phosphate [inside] + H+ [inside] + beta-L-arabinopyranose [inside] (rxn18366; gapfilling)
H2O [inside] + ATP [inside] + Kanosamine [outside] => ADP [inside] + Phosphate [inside] + H+ [inside] + Kanosamine [inside] (rxn18367; gapfilling)
H2O [inside] + ATP [inside] + alpha-L-fucopyranose [outside] => ADP [inside] + Phosphate [inside] + H+ [inside] + alpha-L-fucopyranose [inside] (rxn18368; gapfilling)
H2O [inside] + ATP [inside] + alpha-D-fructofuranose [outside] => ADP [inside] + Phosphate [inside] + H+ [inside] + alpha-D-fructofuranose [inside] (rxn18370; gapfilling)
H2O [inside] + ATP [inside] + Fructose(pyranose) [outside] => ADP [inside] + Phosphate [inside] + H+ [inside] + Fructose(pyranose) [inside] (rxn18371; gapfilling)
H2O [inside] + ATP [inside] + beta-D-fructopyranose [outside] => ADP [inside] + Phosphate [inside] + H+ [inside] + beta-D-fructopyranose [inside] (rxn18372; gapfilling)
H2O [inside] + ATP [inside] + alpha-L-fructopyranose [outside] => ADP [inside] + Phosphate [inside] + H+ [inside] + alpha-L-fructopyranose [inside] (rxn18373; gapfilling)
H2O [inside] + ATP [inside] + beta-L-fructopyranose [outside] => ADP [inside] + Phosphate [inside] + H+ [inside] + beta-L-fructopyranose [inside] (rxn18374; gapfilling)
H2O [inside] + ATP [inside] + alpha-L-fructofuranose [outside] => ADP [inside] + Phosphate [inside] + H+ [inside] + alpha-L-fructofuranose [inside] (rxn18375; gapfilling)
H2O [inside] + ATP [inside] + beta-L-fructofuranose [outside] => ADP [inside] + Phosphate [inside] + H+ [inside] + beta-L-fructofuranose [inside] (rxn18376; gapfilling)
H2O [inside] + ATP [inside] + Neuraminic acid [outside] => ADP [inside] + Phosphate [inside] + H+ [inside] + Neuraminic acid [inside] (rxn18377; gapfilling)
H2O [inside] + ATP [inside] + beta-L-mannose [outside] => ADP [inside] + Phosphate [inside] + H+ [inside] + beta-L-mannose [inside] (rxn18378; gapfilling)
H2O [inside] + ATP [inside] + alpha-L-mannose [outside] => ADP [inside] + Phosphate [inside] + H+ [inside] + alpha-L-mannose [inside] (rxn18379; gapfilling)
H2O [inside] + ATP [inside] + 2-oxo-2H-pyran [outside] => ADP [inside] + Phosphate [inside] + H+ [inside] + 2-oxo-2H-pyran [inside] (rxn18380; gapfilling)
H2O [inside] + ATP [inside] + L-streptose [outside] => ADP [inside] + Phosphate [inside] + H+ [inside] + L-streptose [inside] (rxn18381; gapfilling)
H2O [inside] + ATP [inside] + beta-D-lyxopyranose [outside] => ADP [inside] + Phosphate [inside] + H+ [inside] + beta-D-lyxopyranose [inside] (rxn18382; gapfilling)
H2O [inside] + ATP [inside] + alpha-L-lyxopyranose [outside] => ADP [inside] + Phosphate [inside] + H+ [inside] + alpha-L-lyxopyranose [inside] (rxn18383; gapfilling)
H2O [inside] + ATP [inside] + dideoxy-dihydrostreptose [outside] => ADP [inside] + Phosphate [inside] + H+ [inside] + dideoxy-dihydrostreptose [inside] (rxn18384; gapfilling)
H2O [inside] + ATP [inside] + L-dihydrostreptose [outside] => ADP [inside] + Phosphate [inside] + H+ [inside] + L-dihydrostreptose [inside] (rxn18385; gapfilling)
H2O [inside] + ATP [inside] + L-olivose [outside] => ADP [inside] + Phosphate [inside] + H+ [inside] + L-olivose [inside] (rxn18386; gapfilling)
H2O [inside] + ATP [inside] + D-olivose [outside] => ADP [inside] + Phosphate [inside] + H+ [inside] + D-olivose [inside] (rxn18387; gapfilling)
H2O [inside] + ATP [inside] + L-digitoxose [outside] => ADP [inside] + Phosphate [inside] + H+ [inside] + L-digitoxose [inside] (rxn18388; gapfilling)
H2O [inside] + ATP [inside] + beta-D-arabinofuranose [outside] => ADP [inside] + Phosphate [inside] + H+ [inside] + beta-D-arabinofuranose [inside] (rxn18389; gapfilling)
H2O [inside] + ATP [inside] + alpha-D-arabinofuranose [outside] => ADP [inside] + Phosphate [inside] + H+ [inside] + alpha-D-arabinofuranose [inside] (rxn18390; gapfilling)
H2O [inside] + ATP [inside] + alpha-L-Arabinose [outside] => ADP [inside] + Phosphate [inside] + H+ [inside] + alpha-L-Arabinose [inside] (rxn18391; gapfilling)
H2O [inside] + ATP [inside] + beta-L-Arabinose [outside] => ADP [inside] + Phosphate [inside] + H+ [inside] + beta-L-Arabinose [inside] (rxn18392; gapfilling)
H2O [inside] + ATP [inside] + alpha-D-arabinopyranose [outside] => ADP [inside] + Phosphate [inside] + H+ [inside] + alpha-D-arabinopyranose [inside] (rxn18393; gapfilling)
H2O [inside] + ATP [inside] + beta-D-arabinopyranose [outside] => ADP [inside] + Phosphate [inside] + H+ [inside] + beta-D-arabinopyranose [inside] (rxn18394; gapfilling)
H2O [inside] + ATP [inside] + D-alpha-D-heptose [outside] => ADP [inside] + Phosphate [inside] + H+ [inside] + D-alpha-D-heptose [inside] (rxn18395; gapfilling)
H2O [inside] + ATP [inside] + beta-D-Glucuronic acid [outside] => ADP [inside] + Phosphate [inside] + H+ [inside] + beta-D-Glucuronic acid [inside] (rxn18396; gapfilling)
H2O [inside] + ATP [inside] + alpha-D-glucosamine [outside] => ADP [inside] + Phosphate [inside] + H+ [inside] + alpha-D-glucosamine [inside] (rxn18397; gapfilling)
H2O [inside] + ATP [inside] + beta-D-Glucosamine [outside] => ADP [inside] + Phosphate [inside] + H+ [inside] + beta-D-Glucosamine [inside] (rxn18398; gapfilling)
H2O [inside] + ATP [inside] + N-acetyl-alpha-D-glucosamine [outside] => ADP [inside] + Phosphate [inside] + H+ [inside] + N-acetyl-alpha-D-glucosamine [inside] (rxn18399; gapfilling)
H2O [inside] + ATP [inside] + N-Acetyl-beta-D-galactosamine [outside] => ADP [inside] + Phosphate [inside] + H+ [inside] + N-Acetyl-beta-D-galactosamine [inside] (rxn18400; gapfilling)
H2O [inside] + ATP [inside] + beta-D-Mannose [outside] => ADP [inside] + Phosphate [inside] + H+ [inside] + beta-D-Mannose [inside] (rxn18401; gapfilling)
H2O [inside] + ATP [inside] + 5-chloro-5-deoxy-D-ribose [outside] => ADP [inside] + Phosphate [inside] + H+ [inside] + 5-chloro-5-deoxy-D-ribose [inside] (rxn18402; gapfilling)
H2O [inside] + ATP [inside] + 5-chloro-5-deoxy-D-ribono-gamma-lactone [outside] => ADP [inside] + Phosphate [inside] + H+ [inside] + 5-chloro-5-deoxy-D-ribono-gamma-lactone [inside] (rxn18403; gapfilling)
H2O [inside] + ATP [inside] + 1,6-Anhydro-beta-D-glucose [outside] => ADP [inside] + Phosphate [inside] + H+ [inside] + 1,6-Anhydro-beta-D-glucose [inside] (rxn18404; gapfilling)
H2O [inside] + ATP [inside] + 2,3,6-trideoxy-L-threo-hexose [outside] => ADP [inside] + Phosphate [inside] + H+ [inside] + 2,3,6-trideoxy-L-threo-hexose [inside] (rxn18405; gapfilling)
H2O [inside] + ATP [inside] + beta-D-Fucose [outside] => ADP [inside] + Phosphate [inside] + H+ [inside] + beta-D-Fucose [inside] (rxn18406; gapfilling)
H2O [inside] + ATP [inside] + L-Galactose [outside] => ADP [inside] + Phosphate [inside] + H+ [inside] + L-Galactose [inside] (rxn18407; gapfilling)
H2O [inside] + ATP [inside] + 3,6-anhydro-alpha-L-galactopyranose [outside] => ADP [inside] + Phosphate [inside] + H+ [inside] + 3,6-anhydro-alpha-L-galactopyranose [inside] (rxn18408; gapfilling)
H2O [inside] + ATP [inside] + N-acetyl-alphaD-mannosamine [outside] => ADP [inside] + Phosphate [inside] + H+ [inside] + N-acetyl-alphaD-mannosamine [inside] (rxn18409; gapfilling)
H2O [inside] + ATP [inside] + alpha-D-Mannose [outside] => ADP [inside] + Phosphate [inside] + H+ [inside] + alpha-D-Mannose [inside] (rxn18410; gapfilling)
H2O [inside] + ATP [inside] + 4-O-methyl-alpha-D-glucuronate [outside] => ADP [inside] + Phosphate [inside] + H+ [inside] + 4-O-methyl-alpha-D-glucuronate [inside] (rxn18411; gapfilling)
H2O [inside] + ATP [inside] + D-Rhamnose [outside] => ADP [inside] + Phosphate [inside] + H+ [inside] + D-Rhamnose [inside] (rxn18412; gapfilling)
H2O [inside] + ATP [inside] + 3-acetamido-3,6-dideoxy-alpha-D-galactopyranose [outside] => ADP [inside] + Phosphate [inside] + H+ [inside] + 3-acetamido-3,6-dideoxy-alpha-D-galactopyranose [inside] (rxn18413; gapfilling)
H2O [inside] + ATP [inside] + L-oleandrose [outside] => ADP [inside] + Phosphate [inside] + H+ [inside] + L-oleandrose [inside] (rxn18414; gapfilling)
H2O [inside] + ATP [inside] + D-oliose [outside] => ADP [inside] + Phosphate [inside] + H+ [inside] + D-oliose [inside] (rxn18415; gapfilling)